Curated chemical-gene interactions, Comparative Toxicogenomics Database
Organism: Cricetulus griseus

The compound results in decreased activity of protein:
- APEX1 (PMID 17013835)

Compound: Lead (MeSH D007854)
